orazipone
Mus musculus, Comparative Toxicogenomics Database, MeSH C502617

Interactions in context:
- Acetylcysteine inhibits the reaction [orazipone inhibits the reaction [Lipopolysaccharides results in increased expression of NOS2 mRNA]] (PMID 18039960)
- Glutathione inhibits the reaction [orazipone inhibits the reaction [Lipopolysaccharides results in increased expression of NOS2 mRNA]] (PMID 18039960)
- orazipone analog inhibits the reaction [Lipopolysaccharides results in increased expression of NOS2 mRNA] (PMID 18039960)
- orazipone analog inhibits the reaction [Lipopolysaccharides results in increased expression of NOS2 protein] (PMID 18039960)
- orazipone inhibits the reaction [Lipopolysaccharides results in increased expression of NOS2 mRNA] (PMID 18039960)
- orazipone inhibits the reaction [Lipopolysaccharides results in increased expression of NOS2 protein] (PMID 18039960)
- orazipone analog inhibits the reaction [Lipopolysaccharides results in increased activity of RELA protein] (PMID 18039960)
- orazipone inhibits the reaction [Lipopolysaccharides results in increased activity of RELA protein] (PMID 18039960)
- orazipone analog inhibits the reaction [Lipopolysaccharides affects the localization of and results in increased activity of STAT1 protein] (PMID 18039960)
- orazipone inhibits the reaction [Lipopolysaccharides affects the localization of and results in increased activity of STAT1 protein] (PMID 18039960)
